EC 3.2.1.28: alpha,alpha-trehalase (BRENDA) (part 2 of 11)
Reaction: alpha,alpha-trehalose + H2O = beta-D-glucose + alpha-D-glucose

Protein (continued):
- treA (Q63MI6); Burkholderia pseudomallei, Burkholderia pseudomallei K96243 [Vanaporn 2017]
- treB (O42777); Aspergillus nidulans [Barraza 2013]
- treB (O42777) (Aspergillus nidulans); Aspergillus nidulans, Aspergillus nidulans ATCC 38163, Aspergillus nidulans CBS 112.46, Aspergillus nidulans FGSC A4, Aspergillus nidulans M139, Aspergillus nidulans NRRL 194 [Sakaguchi 2020]
- treB (O42783); Neurospora crassa, Neurospora crassa DSM 1257, Neurospora crassa 74-OR23-1A, Neurospora crassa ATCC 24698, Neurospora crassa CBS 708.71, Neurospora crassa FGSC 987 [Barraza 2013, Sakaguchi 2020]
- treB (O42783) (neutral trehalase); Neurospora crassa [de Almeida 2009]
- TREH (O43280); Homo sapiens [Barraza 2013]
- Treh (O70282); Rattus norvegicus [Barraza 2013]
- Treh (Q9JLT2); Mus musculus [Barraza 2013, Halbe 2019]
- Treh (Q9W2M2); Drosophila melanogaster [Barraza 2013]
- treH1 (Q4J7W0), treH2 (Q4J9D4); Sulfolobus acidocaldarius, Sulfolobus acidocaldarius ATCC 33909, Sulfolobus acidocaldarius DSM 639, Sulfolobus acidocaldarius JCM 8929, Sulfolobus acidocaldarius NBRC 15157, Sulfolobus acidocaldarius NCIMB 11770 [Sakaguchi 2020]
- TV1338 (Q978S7); Thermoplasma volcanium ATCC 51530, Thermoplasma volcanium DSM 4299, Thermoplasma volcanium JCM 9571, Thermoplasma volcanium NBRC 15438 [Sakaguchi 2020]

Reaction and mechanism:
- alpha,alpha-trehalose + H2O = beta-D-glucose + alpha-D-glucose (nucleophilic double, not single, displacement catalytic forward reaction mechanism via oxocarbenium ion intermediate, detailed overview); Apis mellifera [Mori 2009]
- alpha,alpha-trehalose + H2O = beta-D-glucose + alpha-D-glucose (role of carboxyl, guanidine and imidazole groups in catalysis); Spodoptera frugiperda [Silva 2004]

Natural substrates and products:
- both normal and glucocorticoid-induced maturation of the trehalase expression reflects transcriptional activation. The slow time course of the glucocorticoid effect suggests that trehalase may not be a primary response gene; Mus musculus [Gartner 2002]
- human trehalase Treh acts as a stress-response protein in the kidney rather than being involved in utilization of exogenous trehalose; Homo sapiens [Ouyang 2009]
- mechanism of trehalose accumulation in response to desiccation and salt stress, overview; Nostoc punctiforme, Nostoc punctiforme IAM M-15 [Yoshida 2009]
- role of acid trehalase Ath1 in intracellular trehalose mobilization and in saline stress resistance; Saccharomyces cerevisiae [Garre 2009a]
- transcriptional and post-translational regulation of neutral trehalase in Schizosaccharomyces pombe during thermal stress; Schizosaccharomyces pombe [Paredes 2004]
- trehalose-invertase is specific for both sucrose and trehalose. The ratio between trehalase and invertase activity is 1:3.5; Cyberlindnera jadinii [Lahiri 2012]
- alpha,alpha-trehalose + H2O -> 2 D-glucose; Thermochaetoides thermophila, Mycothermus thermophilus, [Humicola] grisea var. thermoidea, Mycothermus thermophilus 77.7.8, Spodoptera frugiperda, Phaseolus vulgaris, Spodoptera exigua [Lucio-Eterovic 2005a, Silva 2004, Garcia 2005, Silva 2009, Chen 2010]
- alpha,alpha-trehalose + H2O -> 2 D-glucose (spores contain neutral and acid trehalase. Lack of neutral trehalase severely reduces spore germination in fission yeast and sporulation-specific acid trehalase somehow participates in the degradation of endogenous trehalose in the ansence of neutral trehalase, thus playing an ancillary role during germination); Schizosaccharomyces pombe [Beltran 2000]
- alpha,alpha-trehalose + H2O -> 2 D-glucose (the acid trehalase is involved in catabolism of trehalose by export of the disaccharide, extracellular hydrolysis, and subsequent uptake of released D-glucose); Saccharomyces cerevisiae [Parrou 2005]
- alpha,alpha-trehalose + H2O -> 2 D-glucose (the enzyme is essential for growth on trehalose as carbon source, regulation by D-glucose repression); Candida albicans [Pedreno 2004]
- alpha,alpha-trehalose + H2O -> 2 D-glucose (the enzyme is important in insect metabolism with trehalose being the main circulating sugar in the organism with functions in storage, fuel for flight, and as a cryoprotector, in hemolymph trehalose is important for carbohydrate intake and nutritional homeostasis, enzyme deficiency leads to severe metabolic problems); Tenebrio molitor, Spodoptera frugiperda, Musca domestica, Diatraea saccharalis [Silva 2006]
- alpha,alpha-trehalose + H2O -> 2 D-glucose (the enzyme is involved in incorporation and utilization of trehalose); Bombyx mori [Mitsumasu 2005]
- alpha,alpha-trehalose + H2O -> 2 D-glucose (trehalose is one of the major storage carbohydrates in the yeast Saccharomyces cerevisiae); Saccharomyces cerevisiae [He 2009]
- alpha,alpha-trehalose + H2O -> alpha-D-glucopyranose + D-glucose (may play a role in the regulating the carbohydrate allocation in plants); Arabidopsis sp. [Müller 2001]
- alpha,alpha-trehalose + H2O -> alpha-D-glucopyranose + D-glucose (neutral trehalase mobilizes trehalose accumulated by fungal cells as a protective and storage carbohydrate); Schizosaccharomyces pombe [Franco 2003]
- alpha,alpha-trehalose + H2O -> alpha-D-glucose + beta-D-glucose; Nakaseomyces glabratus, Nakaseomyces glabratus CBS 138, Nakaseomyces glabratus ATCC 2001, Nakaseomyces glabratus BCRC 20586, Nakaseomyces glabratus JCM 3761, Nakaseomyces glabratus NBRC 0622, Nakaseomyces glabratus NRRL Y-65 [Van Ende 2021]
- alpha,alpha-trehalose + H2O -> beta-D-glucose + alpha-D-glucose; Cyberlindnera jadinii, Rhodnius prolixus, Sus scrofa, Chironomus riparius, Spodoptera litura, Tenebrio molitor, Escherichia coli, Escherichia coli K12 DH5alpha, Drosophila melanogaster, Aspergillus niger, Cicer arietinum, Enterobacter cloacae, Mus musculus, Aspergillus nidulans, Neurospora crassa, Candida albicans, Nostoc sp., Rhodothermus sp., Saccharomyces cerevisiae, Thermoplasma volcanium, Nakaseomyces glabratus, Mycobacterium tuberculosis, Mycolicibacterium smegmatis, Thermoplasma acidophilum, Sulfolobus acidocaldarius, Mycobacterium tuberculosis H37Rv, Nakaseomyces glabratus CBS 138, Aspergillus nidulans FGSC A4, Mycolicibacterium smegmatis mc(2)155, Neurospora crassa 74-OR23-1A, Thermoplasma volcanium GSS1, Sulfolobus acidocaldarius DSM 639, Saccharomyces cerevisiae ATCC 204508, Mycolicibacterium smegmatis ATCC 700084, Thermoplasma acidophilum JCM 9062, Candida albicans ATCC MYA-2876, Nakaseomyces glabratus ATCC 2001, Aspergillus nidulans ATCC 38163, Mycobacterium tuberculosis ATCC 25618, Neurospora crassa DSM 1257, Neurospora crassa ATCC 24698, Thermoplasma acidophilum ATCC 25905, Sulfolobus acidocaldarius ATCC 33909, Thermoplasma volcanium DSM 4299, Neurospora crassa FGSC 987, Aspergillus nidulans CBS 112.46, Aspergillus nidulans NRRL 194, Aspergillus nidulans M139, Thermoplasma acidophilum NBRC 15155, Thermoplasma acidophilum AMRC-C165, Sulfolobus acidocaldarius JCM 8929, Sulfolobus acidocaldarius NBRC 15157, Sulfolobus acidocaldarius NCIMB 11770, Neurospora crassa CBS 708.71, Thermoplasma volcanium ATCC 51530, Nakaseomyces glabratus BCRC 20586, Nakaseomyces glabratus JCM 3761, Nakaseomyces glabratus NBRC 0622, Nakaseomyces glabratus NRRL Y-65, Thermoplasma volcanium JCM 9571, Thermoplasma volcanium NBRC 15438 [Lahiri 2012, Santos 2012, Cipolla 2014, Zou 2013, Gomez 2013, Kosciow 2014, Chen 2014, Svanstroem 2013, Kord 2013, Adhav 2019, Halbe 2019, Sakaguchi 2020]
- alpha,alpha-trehalose + H2O -> beta-D-glucose + alpha-D-glucose (hydrolysis of exogenous trehalose); Candida albicans, Candida albicans ATCC MYA-2876 [Maicas 2016]
- alpha,alpha-trehalose + H2O -> beta-D-glucose + alpha-D-glucose (hydrolysis of intracellular trehalose in response to physiological stimuli); Saccharomyces cerevisiae, Saccharomyces cerevisiae ATCC 204508 [Maicas 2016]
- alpha,alpha-trehalose + H2O -> beta-D-glucose + alpha-D-glucose (i.e. alpha-D-glucopyranosyl-1,1-alpha-D-glucopyranoside); Ralstonia solanacearum, Apis mellifera, Spodoptera frugiperda, Escherichia coli, Neurospora crassa, Xanthomonas campestris, Enterobacter sp., Drosophila melanogaster, Erwinia amylovora, Homo sapiens, Nicotiana tabacum, Medicago truncatula, Physcomitrium patens, Caenorhabditis elegans, Laccaria bicolor, Neurospora tetrasperma, Aspergillus nidulans, Metarhizium acridum, Glycine max, Candida albicans, Arabidopsis thaliana, Metarhizium anisopliae, Spodoptera exigua, Rattus norvegicus, Mus musculus, Saccharomyces cerevisiae, Enterobacter sp. 638, Neurospora crassa DSM 1257 [Barraza 2013]
- alpha,alpha-trehalose + H2O -> beta-D-glucose + alpha-D-glucose (trehalase is an indispensable component of insect hemolymph that plays important role in energy metabolism and stress resistance); Helicoverpa armigera [Ai 2018b]
- alpha,alpha-trehalose + H2O <=> alpha-D-glucose + beta-D-glucose (the enzyme, an anomer-inverting glycosylase, hydrolyzes alpha,alpha-trehalase to equimolar amounts of alpha- and beta-D-glucose. It is also capable of synthesizing trehalose from D-glucose in the reverse reaction); Apis mellifera [Mori 2009]
- alpha,alpha-trehalose + H2O; comment, then products: trehalase is an indispensable component of insect hemolymph that plays important role in energy metabolism and stress resistance beta-D-glucose + alpha-D-glucose; Helicoverpa armigera [Ai 2018a]
- trehalose + H2O -> 2 D-glucose; Nostoc punctiforme, Nostoc punctiforme IAM M-15, Nilaparvata lugens, Saccharomyces cerevisiae, Saccharomyces cerevisiae MCY1264, Termitoidae [Yoshida 2009, Gu 2009, Garre 2009b, Jin 2009]
- trehalose + H2O -> D-glucose; Trichocladium griseum [Zimmermann 1990]
- trehalose + H2O -> D-glucose (diapause hormone stimulates transcription of the trehalase gene in developing ovaries); Bombyx mori [Su 1994]
- trehalose + H2O -> D-glucose (osmotically inducible enzyme); Escherichia coli [Repoila 1991]
- trehalose + H2O -> D-glucose (pathway of trehalose utilization); Escherichia coli [Horlacher 1996]
- trehalose + H2O -> D-glucose (the trehalase is strongly repressed by glucose and derepressed during growth on maltose, trehalose and glycerol. The enzyme may be present in a constitutive form without the requirement for a specific inducer); Rhodotorula mucilaginosa [Mansure 1992]
- trehalose + H2O -> D-glucose (trehalase activity in crude extracts increases over time when cells are induced to fix nitrogen); Frankia sp., Frankia sp. ArI3 [Lopez 1985]

Substrates and products:
- does not hydrolyze alpha,beta-trehalose, beta,beta-trehalose, trehalose dimycolate, or any other alpha-glucoside or beta-glucoside; Mycolicibacterium smegmatis, Mycolicibacterium smegmatis b11 [Carroll 2007]
- does not hydrolyze cellobiose, maltose, sucrose, lactose, p-nitrophenyl galactopyranoside, p-nitrophenyl alpha-glucopyranoside, or p-nitrophenyl beta-glucopyranoside; Metarhizium anisopliae [Zhao 2006]
- enzyme is absolutely specific for trehalose; Neurospora crassa [de Almeida 2009]
- no activity of acid trehalase with lactose and turanose; Phaseolus vulgaris [Garcia 2005]
- no activity with alpha,beta-trehalose and 6-beta-glucosyl-trehalose; Apis mellifera [Lee 2001]
- no activity with sucrose, maltose, lactose or cellobiose; Zunongwangia sp. [Cheng 2016]
- no substrate: fructose, mannitol and sorbitol; Beauveria bassiana [Liu 2011]
- no substrate: maltose, isomaltose, laminaribiose, cellobiose, sucrose, lactose; Bombyx mori [Ujita 2011]
- the 131 amino acid N-terminus of Ath1 are sufficient for invertase secretion, and the short transmembrane domain, located at the N-terminus, is indispensable for Ath1 function, overview; Saccharomyces cerevisiae [He 2009]
- the enzyme does not hydrolyze any other trehalose analogs such as maltose, nigerose, and turanose; Sulfolobus acidocaldarius [Lee 2018]
- very poor substrates: lactose 0.1%, sucrose 0.08%, cellobiose 0.05%, maltose 0% and raffinose 0.9% of activity against trehalose, respectively; Chironomus riparius [Forcella 2010]
- alpha,alpha-trehalose + H2O -> 2 D-glucopyranose; Neurospora crassa [de Almeida 2009]
- alpha,alpha-trehalose + H2O -> 2 D-glucose; Metarhizium anisopliae, Metarhizium anisopliae SCB1-2i, Schizosaccharomyces pombe, Tenebrio molitor, Spodoptera frugiperda, Musca domestica, Diatraea saccharalis, Rhizopus microsporus var. rhizopodiformis, Saccharomyces cerevisiae, Bombyx mori, Candida albicans, Sus scrofa, Chironomus riparius, Beauveria bassiana, Mycothermus thermophilus, Trichocladium griseum [Small 2004, Beltran 2000, Silva 2006, de Aquino 2005, Parrou 2005, Mitsumasu 2005, Pedreno 2004, He 2009, Forcella 2010, Silva 2010, Ujita 2011, Liu 2011, Lucio-Eterovic 2005b]
- alpha,alpha-trehalose + H2O -> 2 D-glucose (both isoforms are highly specific for trehalose); Mycothermus thermophilus [Kadowaki 1996b]
- alpha,alpha-trehalose + H2O -> 2 D-glucose (highly specific for alpha,alpha-trehalose); Mycolicibacterium smegmatis, Mycolicibacterium smegmatis b11 [Carroll 2007]
- alpha,alpha-trehalose + H2O -> 2 D-glucose (preferred substrate of acid trehalase); Phaseolus vulgaris [Garcia 2005]
- alpha,alpha-trehalose + H2O -> alpha-D-glucopyranose + D-glucose; Schizosaccharomyces pombe, Ascaris suum, Metarhizium flavoviride, Metarhizium anisopliae, Metarhizium flavoviride SCB1-2i, Metarhizium anisopliae SCB2-2i, Escherichia coli, Saccharomyces cerevisiae, Arabidopsis sp. [Franco 2003, Dmitryjuk 2003, Small 2004, Uhland 2000, Yarar 2000, Müller 2001]
- alpha,alpha-trehalose + H2O -> alpha-D-glucopyranose + D-glucose (highly specific for); Amanita muscaria [Wisser 2000]
- alpha,alpha-trehalose + H2O -> alpha-D-glucopyranose + D-glucose (inverting-type enzyme); Apis mellifera [Lee 2001]
- alpha,alpha-trehalose + H2O -> beta D-glucose + alpha-D-glucose; Escherichia coli [Sakaguchi 2020]
- alpha,alpha-trehalose + H2O -> beta-D-glucose + alpha-D-glucose; Trichocladium griseum, Saccharomyces cerevisiae, Candida albicans, Candida albicans ATCC MYA-2876, Saccharomyces cerevisiae ATCC 204508, Escherichia coli, Zunongwangia sp., Holothuria leucospilota, Escherichia coli MT78, Helicoverpa armigera, Sulfolobus acidocaldarius [Cardello 1994, Maicas 2016, Drikic 2018, Cheng 2016, Huo 2018, Pavanelo 2018, Adhav 2018, Ai 2018a, Lee 2018, Ai 2018b]
- alpha,alpha-trehalose + H2O <=> alpha-D-glucose + beta-D-glucose; Apis mellifera [Mori 2009]
- alpha,alpha-trehalose + H2O trehalase is an indispensable component of insect hemolymph that plays important role in energy metabolism and stress resistance; products: beta-D-glucose + alpha-D-glucose; Helicoverpa armigera [Ai 2018a]
- alpha-alpha-trehalose + H2O -> D-glucose; Lentinula edodes [Murata 2001]
- cellobiose + H2O -> 2 D-glucose; Phaseolus vulgaris [Garcia 2005]
- isomaltose + H2O -> alpha-D-glucopyranose; Ascaris suum [Dmitryjuk 2003]
- maltose + H2O -> 2 D-glucose; Phaseolus vulgaris [Garcia 2005]
- maltose + H2O -> 2 D-glucose (1.7% of the activity with trehalose); Beauveria bassiana [Liu 2011]
- maltose + H2O -> alpha-D-glucopyranose + D-glucose; Ascaris suum [Dmitryjuk 2003]
- melibiose + H2O -> D-glucose + D-galactose; Phaseolus vulgaris [Garcia 2005]
- melizitose + H2O -> beta-D-fructofuranose + alpha-D-glucopyranose (weak); Ascaris suum [Dmitryjuk 2003]
- raffinose + H2O -> ?; Phaseolus vulgaris [Garcia 2005]
- sucrose + H2O -> beta-D-fructofuranose + alpha-D-glucopyranose; Ascaris suum [Dmitryjuk 2003]
- sucrose + H2O -> D-glucose + D-fructose; Phaseolus vulgaris [Garcia 2005]
- sucrose + H2O -> D-glucose + D-fructose (5.7% of the activity with trehalose); Beauveria bassiana [Liu 2011]
- trehalose + H2O -> D-glucose; Saccharomyces cerevisiae, Sus scrofa, Oryctolagus cuniculus, Frankia sp., Frankia sp. ArI3, Neurospora crassa, Thermomyces lanuginosus, Komagataella pastoris, Komagataella pastoris Y55, Drosophila melanogaster, Trichoderma reesei, Rattus norvegicus, Apis mellifera, Phycomyces blakesleeanus, Galleria mellonella, Dictyostelium discoideum, Rhodotorula mucilaginosa, Bombyx mori, Blastobotrys adeninivorans, Blastobotrys adeninivorans SBUG 724, Homo sapiens, Escherichia coli, Thermochaetoides thermophila, Lobosphaera sp., Halorhodospira halochloris, Arabidopsis thaliana, Rhodothermus marinus, Schizosaccharomyces pombe, Schizosaccharomyces pombe 968, Candida albicans, Candida albicans CAI-4, Fusarium oxysporum, Rhizophagus intraradices [Mittenbuehler 1988, Yoneyama 1987, Morin 1987, Yokota 1986, Lopez 1985, Nakano 1985, Galand 1984, Bharadwaj 1999, Londesborough 1984, Thevelein 1982, Bargiello 1980, Vijayakumar 1978, Nakano 1977, Kelly 1976, Talbot 1975, van Assche 1975, Van Solingen 1975, Kalf 1958, Biswas 1996, Temesvari 1997, Mansure 1992, Mohd 1990, Su 1994, Buettner 1992, Egorova 1991]

References:
[Mittenbuehler 1988] Mittenbuehler, K.; Holzer, H. Purification and characterization of acid trehalase from the yeast suc2 mutant [published erratum appears in J Biol Chem 1988 Nov 5; 263(31):16512] (1988), J. Biol. Chem., 263, 8537-8543.
[Yoneyama 1987] Yoneyama, Y. Purification and properties of detergent-solubilized pig kidney trehalase (1987), Arch. Biochem. Biophys., 255, 168-175.
[Morin 1987] Morin, P.R.; Potier, M. Intestinal and renal origin of trehalase activity in rabbit amniotic fluid (1987), Biochim. Biophys. Acta, 923, 371-380.
[Yokota 1986] Yokota, K.; Nishi, Y.; Takesue, Y. Purification and characterization of amphiphilic trehalase from rabbit small intestine (1986), Biochim. Biophys. Acta, 881, 405-414.
[Lopez 1985] Lopez, M.F.; Torrey, J.G. Purification and properties of trehalase in Frankia ArI3 (1985), Arch. Microbiol., 143, 209-215.
[Nakano 1985] Nakano, M.; Sacktor, B. Isolation and characterization of four forms of trehalase from rabbit kidney cortex (1985), J. Biochem., 97, 1329-1335.
[Galand 1984] Galand, G. Purification and characterization of kidney and intestinal brush-border membrane trehalases from the rabbit (1984), Biochim. Biophys. Acta, 789, 10-19.
[Bharadwaj 1999] Bharadwaj, G.; Maheshwari, R. A comparison of thermal characteristics and kinetic parameters of trehalase from a thermophilic and a mesophilic fungus (1999), FEMS Microbiol. Lett., 181, 187-193.
[Londesborough 1984] Londesborough, J.; Varimo, K. Characterization of two trehalases in baker's yeast (1984), Biochem. J., 219, 511-518.
[Thevelein 1982] Thevelein, J.M.; den Hollander, J.A.; Shulman, R.C. Changes in the activity and properties of trehalase during early germination of yeast ascospores: correlation with trehalose breakdown as studied by in vivo 13C NMR (1982), Proc. Natl. Acad. Sci. USA, 79, 3503-3507.
[Bargiello 1980] Bargiello, T.A.; Grossfield, J. Electrophoretic purification of soluble trehalase from Drosophila melanogaster by selective unstacking (1980), Anal. Biochem., 101, 131-137.
[Vijayakumar 1978] Vijayakumar, P.; Ross, W.; Reese, E.T. alpha,alpha-Trehalase of Trichoderma reesei (1978), Can. J. Microbiol., 24, 1280-1283.
[Nakano 1977] Nakano, M.; Sumi, Y.; Miyakawa, M. Purification and properties of trehalase from rat intestinal mucosal cells (1977), J. Biochem., 81, 1041-1049.
[Kelly 1976] Kelly, P.J.; Catley, B.J. A purification of trehalase from Saccharomyces cerevisiae (1976), Anal. Biochem., 72, 353-358.
[Talbot 1975] Talbot, B.G.; Muir, J.G.; Huber, R.E. Properties of a free and a solubilized form of bound alpha,alpha-trehalase purified from honey bee thorax (1975), Can. J. Biochem., 53, 1106-1117.
[van Assche 1975] van Assche, J.A.; Carlier, A.R. Some properties of trehalase from Phycomyces blakesleeanus (1975), Biochim. Biophys. Acta, 391, 154-161.
[Van Solingen 1975] Van Solingen, P.; van der Plaat, J.B. Partial purification of the protein system controlling the breakdown of trehalose in baker's yeast (1975), Biochem. Biophys. Res. Commun., 62, 553-560.
[Kalf 1958] Kalf, G.F.; Rieder, S.V. The purification and properties of trehalase (1958), J. Biol. Chem., 230, 691-698.
[Biswas 1996] Biswas, N.; Ghosh, A.K. Characterization of an acid trehalase of Saccharomyces cerevisiae present in trehalase-sucrase aggregate (1996), Biochim. Biophys. Acta, 1290, 95-100.
[Temesvari 1997] Temesvari, L.A.; Cotter, D.A. Trehalase of Dictyostelium discoideum: inhibition by amino-containing analogs of trehalose and affinity purification (1997), Biochimie, 79, 229-239.
[Mansure 1992] Mansure, J.J.; Silva, J.T.; Panek, A.D. Characterization of trehalase in Rhodotorula rubra (1992), Biochem. Int., 28, 693-700.
[Mohd 1990] Mohd, H.; Honek, S.; Honek, J.F. Time-dependent inhibition of porcine kidney trehalase by aminosugars (1990), FEBS Lett., 262, 359-362.
[Su 1994] Su, Z.H.; Ikeda, M.; Sato, Y.; Saito, H.; Imai, K.; Isobe, M.; Yamashita, O. Molecular characterization of ovary trehalase of the silkworm, Bombyx mori and its transcriptional activation by diapause hormone (1994), Biochim. Biophys. Acta, 1218, 366-374.
[Buettner 1992] Buettner, R.; Birnbaum, D. Purification and characterization of trehalase from the yeast Arxula adeninivorans (1992), Zentralbl. Mikrobiol., 147, 291-296.
[Egorova 1991] Egorova, T.A.; Khomidov, K.S. Purification and properties of membrane-bound trehalase from silkworm eggs (1991), Biokhimiya, 56, 1374-1384.
[Repoila 1991] Repoila, F.; Gutierrez, C. Osmotic induction of the periplasmic trehalase in Escherichia coli K12: characterization of the treA gene promoter (1991), Mol. Microbiol., 5, 747-755.
[Zimmermann 1990] Zimmermann, A.L.S.; Terenzi, H.F.; Jorge, J.A. Purification and properties of an extracellular conidial trehalase from Humicola grisea var. thermoidea (1990), Biochim. Biophys. Acta, 1036, 41-46.
[Horlacher 1996] Horlacher, R.; Uhland, K.; Klein, W.; Ehrmann, M.; Boos, W. Characterization of a cytoplasmic trehalase of Escherichia coli (1996), J. Bacteriol., 178, 6250-6257.
[Franco 2003] Franco, A.; Soto, T.; Vicente-Soler, J.; Paredes, V.; Madrid, M.; Gacto, M.; Cansado, J. A role for calcium in the regulation of neutral trehalase activity in the fission yeast Schizosaccharomyces pombe (2003), Biochem. J., 376, 209-217.
[Gartner 2002] Gartner, H.; Shukla, P.; Markesich, D.C.; Solomon, N.S.; Oesterreicher, T.J.; Henning, S.J. Developmental expression of trehalase: role of transcriptional activation (2002), Biochim. Biophys. Acta, 1574, 329-336.
[Lee 2001] Lee, J.H.; Tsuji, M.; Nakamura, M.; Nishimoto, M.; Okuyama, M.; Mori, H.; Kimura, A.; Matsui, H.; Chiba, S. Purification and identification of the essential ionizable groups of honeybee, Apis mellifera L., trehalase (2001), Biosci. Biotechnol. Biochem., 65, 2657-2665.
[Dmitryjuk 2003] Dmitryjuk, M.; Zoltowska, K. Purification and characterization of acid trehalase from muscle of Ascaris suum (Nematoda) (2003), Comp. Biochem. Physiol. B, 136, 61-69.
[Small 2004] Small, C.L.; Donaldson, N.; Bidochka, M.J. Nucleotide sequence variation does not relate to differences in kinetic properties of neutral trehalase from the insect pathogenic fungus Metarhizium anisopliae (2004), Curr. Microbiol., 48, 428-434.
[Beltran 2000] Beltran, F.F.; Castillo, R.; Vicente-Soler, J.; Cansado, J.; Gacto, M. Role for trehalase during germination of spores in the fission yeast Schizosaccharomyces pombe (2000), FEMS Microbiol. Lett., 193, 117-121.
[Uhland 2000] Uhland, K.; Mondigler, M.; Spiess, C.; Prinz, W.; Ehrmann, M. Determinants of translocation and folding of TreF, a trehalase of Escherichia coli (2000), J. Biol. Chem., 275, 23439-23445.
[Yarar 2000] Yarar, S.; Hamamci, H.; Bakir, U. Partial purification and characterization of neutral trehalase from commercial bakers' yeast, Saccharomyces cerevisiae (2000), J. Food Biochem., 24, 443-451.
[Murata 2001] Murata, M.; Nagai, M.; Takao, M.; Suzuki, A.; Sakai, T.; Terashita, T. Purification and characterization of an extracellular acid trehalase from Lentinula edodes (2001), Mycoscience, 42, 479-482.
[Wisser 2000] Wisser, G.; Guttenberger, M.; Hampp, R.; Nehls, U. Identification and characterization of an extracellular acid trehalase from the ectomycorrhizal fungus Amanita muscaria (2000), New Phytol., 146, 169-175.
[Müller 2001] Müller, J.; Aeschbacher, R.A.; Wingler, A.; Boller, T.; Wiemken, A. Trehalose and trehalase in Arabidopsis (2001), Plant Physiol., 125, 1086-1093.
[Paredes 2004] Paredes, V.; Franco, A.; Madrid, M.; Soto, T.; Vicente-Soler, J.; Gacto, M.; Cansado, J. Transcriptional and post-translational regulation of neutral trehalase in Schizosaccharomyces pombe during thermal stress (2004), Yeast, 21, 593-603.
[Lucio-Eterovic 2005a] Lucio-Eterovic, A.K.B.; Jorge, J.A.; Polizeli, M.de L.T.M.; Terenzi, H.F. Biochemical characterisation of the trehalase of thermophilic fungi: an enzyme with mixed properties of neutral and acid trehalase (2005), Biochim. Biophys. Acta, 1723, 201-207.
[Silva 2006] Silva, M.C.P.; Terra, W.R.; Ferreira, C. Absorption of toxic beta-glucosides produced by plants and their effects on tissue trehalase from insects (2006), Comp. Biochem. Physiol. B, 143, 367-373.
[de Aquino 2005] de Aquino, A.C.M.; Peixoto-Nogueira, S.C.; Jorge, J.A.; Terenzi, H.F.; Polizeli, M.de L. Characterization of an acid trehalase produced by the thermotolerant fungus Rhizopus microsporus var. rhizopodiformis: biochemical properties and immunochemical localisation (2005), FEMS Microbiol. Lett., 251, 169-175.
[Parrou 2005] Parrou, J.L.; Jules, M.; Beltran, G.; Francois, J. Acid trehalase in yeasts and filamentous fungi: localization, regulation and physiological function (2005), FEMS Yeast Res., 5, 503-511.
[Silva 2004] Silva, M.C.P.; Terra, W.R.; Ferreira, C. The role of carboxyl, guanidine and imidazole groups in catalysis by a midgut trehalase purified from an insect larvae (2004), Insect Biochem. Mol. Biol., 34, 1089-1099.
[Mitsumasu 2005] Mitsumasu, K.; Azuma, M.; Niimi, T.; Yamashita, O.; Yaginuma, T. Membran-penetrating trehalase from silkworm Bombyx mori. Molecular cloning and localization in larval midgut (2005), Insect Mol. Biol., 14, 501-508.
[Pedreno 2004] Pedreno, Y.; Maicas, S.; Arguelles, J.C.; Sentandreu, R.; Valentin, E. The ATC1 gene encodes a cell wall-linked acid trehalase required for growth on trehalose in Candida albicans (2004), J. Biol. Chem., 279, 40852-40860.
[Garcia 2005] Garcia, N.A.T.; Iribarne, C.; Lopez, M.; Herrera-Cervera, J.A.; Lluch, C. Physiological implications of trehalase from Phaseolus vulgaris root nodules: partial purification and characterization (2005), Plant Physiol. Biochem., 43, 355-361.
[Carroll 2007] Carroll, J.D.; Pastuszak, I.; Edavana, V.K.; Pan, Y.T.; Elbein, A.D. A novel trehalase from Mycobacterium smegmatis - purification, properties, requirements (2007), FEBS J., 274, 1701-1714.
[Zhao 2006] Zhao, H.; Charnley, A.K.; Wang, Z.; Yin, Y.; Li, Z.; Li, Y.; Cao, Y.; Peng, G.; Xia, Y. Identification of an extracellular acid trehalase and its gene involved in fungal pathogenesis of Metarhizium anisopliae (2006), J. Biochem., 140, 319-327.
[Ouyang 2009] Ouyang, Y.; Xu, Q.; Mitsui, K.; Motizuki, M.; Xu, Z. Human trehalase is a stress responsive protein in Saccharomyces cerevisiae (2009), Biochem. Biophys. Res. Commun., 379, 621-625.
[Garre 2009a] Garre, E.; Perez-Torrado, R.; Gimeno-Alcaniz, J.V.; Matallana, E. Acid trehalase is involved in intracellular trehalose mobilization during postdiauxic growth and severe saline stress in Saccharomyces cerevisiae (2009), FEMS Yeast Res., 9, 52-62.
[de Almeida 2009] de Almeida, F.M.; Bonini, B.M.; Beton, D.; Jorge, J.A.; Terenzi, H.F.; da Silva, A.M. Heterologous expression in Escherichia coli of Neurospora crassa neutral trehalase as an active enzyme (2009), Protein Expr. Purif., 65, 185-189.
[Yoshida 2009] Yoshida, T.; Sakamoto, T. Water-stress induced trehalose accumulation and control of trehalase in the cyanobacterium Nostoc punctiforme IAM M-15 (2009), J. Gen. Appl. Microbiol., 55, 135-145.
[Mori 2009] Mori, H.; Lee, J.H.; Okuyama, M.; Nishimoto, M.; Ohguchi, M.; Kim, D.; Kimura, A.; Chiba, S. Catalytic reaction mechanism based on alpha-secondary deuterium isotope effects in hydrolysis of trehalose by European honeybee trehalase (2009), Biosci. Biotechnol. Biochem., 73, 2466-2473.
[He 2009] He, S.; Bystricky, K.; Leon, S.; Francois, J.M.; Parrou, J.L. The Saccharomyces cerevisiae vacuolar acid trehalase is targeted at the cell surface for its physiological function (2009), FEBS J., 276, 5432-5446.
[Silva 2009] Silva, M.C.; Ribeiro, A.F.; Terra, W.R.; Ferreira, C. Sequencing of Spodoptera frugiperda midgut trehalases and demonstration of secretion of soluble trehalase by midgut columnar cells (2009), Insect Mol. Biol., 18, 769-784.
[Gu 2009] Gu, J.; Shao, Y.; Zhang, C.; Liu, Z.; Zhang, Y. Characterization of putative soluble and membrane-bound trehalases in a hemipteran insect, Nilaparvata lugens (2009), J. Insect Physiol., 55, 997-1002.
[Garre 2009b] Garre, E.; Matallana, E. The three trehalases Nth1p, Nth2p and Ath1p participate in the mobilization of intracellular trehalose required for recovery from saline stress in Saccharomyces cerevisiae (2009), Microbiology, 155, 3092-3099.
[Jin 2009] Jin, L.; Zheng, Y. Inhibitory effects of validamycin compounds on the termites trehalase (2009), Pestic. Biochem. Physiol., 95, 28-32.
[Chen 2010] Chen, J.; Tang, B.; Chen, H.; Yao, Q.; Huang, X.; Chen, J.; Zhang, D.; Zhang, W. Different functions of the insect soluble and membrane-bound trehalase genes in chitin biosynthesis revealed by RNA interference (2010), PLoS ONE, 5, e10133.
[Forcella 2010] Forcella, M.; Cardona, F.; Goti, A.; Parmeggiani, C.; Cipolla, L.; Gregori, M.; Schirone, R.; Fusi, P.; Parenti, P. A membrane-bound trehalase from Chironomus riparius larvae: purification and sensitivity to inhibition (2010), Glycobiology, 20, 1186-1195.
[Silva 2010] Silva, M.C.; Terra, W.R.; Ferreira, C. The catalytic and other residues essential for the activity of the midgut trehalase from Spodoptera frugiperda (2010), Insect Biochem. Mol. Biol., 40, 733-741.
[Ujita 2011] Ujita, M.; Yamanaka, M.; Maeno, Y.; Yoshida, K.; Ohshio, W.; Ueno, Y.; Banno, Y.; Fujii, H.; Okumura, H. Expression of active and inactive recombinant soluble trehalase using baculovirus-silkworm expression system and their glycan structures (2011), J. Biosci. Bioeng., 111, 22-25.
[Liu 2011] Liu, Q.; Ying, S.H.; Feng, M.G. Characterization of Beauveria bassiana neutral trehalase (BbNTH1) and recognition of crucial stress-responsive elements to control its expression in response to multiple stresses (2011), Microbiol. Res., 166, 282-293.
[Lahiri 2012] Lahiri, S.; Basu, A.; Sengupta, S.; Banerjee, S.; Dutta, T.; Soren, D.; Chattopadhyay, K.; Ghosh, A.K. Purification and characterization of a trehalase-invertase enzyme with dual activity from Candida utilis (2012), Arch. Biochem. Biophys., 522, 90-99.
[Santos 2012] Santos, R.; Alves-Bezerra, M.; Rosas-Oliveira, R.; Majerowicz, D.; Meyer-Fernandes, J.R.; Gondim, K.C. Gene identification and enzymatic properties of a membrane-bound trehalase from the ovary of Rhodnius prolixus (2012), Arch. Insect Biochem. Physiol., 81, 199-213.
[Cipolla 2014] Cipolla, L.; Sgambato, A.; Forcella, M.; Fusi, P.; Parenti, P.; Cardona, F.; Bini, D. N-Bridged 1-deoxynojirimycin dimers as selective insect trehalase inhibitors (2014), Carbohydr. Res., 389, 46-49.
[Zou 2013] Zou, Q.; Wei, P.; Xu, Q.; Zheng, H.Z.; Tang, B.; Wang, S.G. cDNA cloning and characterization of two trehalases from Spodoptera litura (Lepidoptera; Noctuidade) (2013), Genet. Mol. Res., 12, 901-915.
[Gomez 2013] Gomez, A.; Cardoso, C.; Genta, F.A.; Terra, W.R.; Ferreira, C. Active site characterization and molecular cloning of Tenebrio molitor midgut trehalase and comments on their insect homologs (2013), Insect Biochem. Mol. Biol., 43, 768-780.
[Kosciow 2014] Kosciow, K.; Zahid, N.; Schweiger, P.; Deppenmeier, U. Production of a periplasmic trehalase in Gluconobacter oxydans and growth on trehalose (2014), J. Biotechnol., 189C, 27-35.
[Barraza 2013] Barraza, A.; Sanchez, F. Trehalases: a neglected carbon metabolism regulator? (2013), Plant Signal. Behav., 8, e24778.
[Chen 2014] Chen, X.; Quan, Y.; Wang, H.; Luo, H. Trehalase regulates neuroepithelial stem cell maintenance and differentiation in the Drosophila optic lobe (2014), PLoS ONE, 9, e101433.
[Svanstroem 2013] Svanstroem, A.; Melin, P. Intracellular trehalase activity is required for development, germination and heat-stress resistance of Aspergillus niger conidia (2013), Res. Microbiol., 164, 91-99.
[Kord 2013] Kord, M.; Youssef, E.; Ahmed, H.; Qaid, E. Purification and characterization of trehalase from seeds of chickpea (Cicer arietinum L.) (2013), Turk. J. Biol., 37, 661-669.
[Cardello 1994] Cardello, L.; Terenzi, H. F.; Jorge, J. A. A cytosolic trehalase from the thermophilic fungus Humicola grisea var. thermoidea (1994), Microbiology, 140, 1671-1677.
[Kadowaki 1996b] Kadowaki, M.K.; Polizeli, M.L.; Terenzi, H.F.; Jorge, J.A. Characterization of trehalase activities from the thermophilic fungus Scytalidium thermophilum (1996), Biochim. Biophys. Acta, 1291, 199-205 .
[Lucio-Eterovic 2005b] Lucio-Eterovic, A.K.; Jorge, J.A.; Polizeli, M.d.e. .L.; Terenzi, H.F. Biochemical characterisation of the trehalase of thermophilic fungi an enzyme with mixed properties of neutral and acid trehalase (2005), Biochim. Biophys. Acta, 1723, 201-207 .
[Maicas 2016] Maicas, S.; Guirao-Abad, J.; Argüelles, J. Yeast trehalases Two enzymes, one catalytic mission (2016), Biochim. Biophys. Acta, 1860, 2249-2254 .
[Drikic 2018] Drikic, M.; De Buck, J. Split trehalase as a versatile reporter for a wide range of biological analytes (2018), Biotechnol. Bioeng., 115, 1128-1136 .
[Cheng 2016] Cheng, Q.; Gao, H.; Hu, N. A trehalase from Zunongwangia sp. characterization and improving catalytic efficiency by directed evolution (2016), BMC Biotechnol., 16, 9 .
[Adhav 2019] Adhav, A.; Harne, S.; Bhide, A.; Giri, A.; Gayathri, P.; Joshi, R. Mechanistic insights into enzymatic catalysis by trehalase from the insect gut endosymbiont Enterobacter cloacae (2019), FEBS J., 286, 1700-1716 .
[Huo 2018] Huo, D.; Jiang, X.; Wu, X.; Ren, C.; Yu, Z.; Liu, J.; Li, H.; Ruan, Y.; Wen, J.; Chen, T.; Hu, C. First echinoderm trehalase from a tropical sea cucumber (Holothuria leucospilota) Molecular cloning and mRNA expression in different tissues, embryonic and larval stages, and under a starvation challenge (2018), Gene, 665, 74-81 .
[Pavanelo 2018] Pavanelo, D.B.; Houle, S.; Matter, L.B.; Dozois, C.M.; Horn, F. The periplasmic trehalase affects type 1 fimbria production and virulence of extraintestinal pathogenic Escherichia coli strain MT78 (2018), Infect. Immun., 86, e00241-18 .
[Adhav 2018] Adhav, A.S.; Kokane, S.R.; Joshi, R.S. Functional characterization of Helicoverpa armigera trehalase and investigation of physiological effects caused due to its inhibition by validamycin A formulation (2018), Int. J. Biol. Macromol., 112, 638-647 .
[Halbe 2019] Halbe, L.; Rami, A. Trehalase localization in the cerebral cortex, hippocampus and cerebellum of mouse brains (2019), J. Adv. Res., 18, 71-79 .
[Ai 2018a] Ai, D.; Cheng, S.; Chang, H.; Yang, T.; Wang, G.; Yu, C. Gene cloning, prokaryotic expression, and biochemical characterization of a soluble trehalase in Helicoverpa armigera Huebner (Lepidoptera Noctuidae) (2018), J. Insect Sci., 18, 22.
[Lee 2018] Lee, J.; Lee, A.; Moon, K.; Choi, K.H.; Cha, J. Saci_1816 A Trehalase that catalyzes trehalose degradation in the thermoacidophilic crenarchaeon Sulfolobus acidocaldarius (2018), J. Microbiol. Biotechnol., 28, 909-916 .
[Vanaporn 2017] Vanaporn, M.; Sarkar-Tyson, M.; Kovacs-Simon, A.; Ireland, P.M.; Pumirat, P.; Korbsrisate, S.; Titball, R.W.; Butt, A. Trehalase plays a role in macrophage colonization and virulence of Burkholderia pseudomallei in insect and mammalian hosts (2017), Virulence, 8, 30-40 .
[Ai 2018b] Ai, D.; Cheng, S.; Chang, H.; Yang, T.; Wang, G.; Yu, C. Gene cloning, prokaryotic expression, and biochemical characterization of a soluble trehalase in Helicoverpa armigera Huebner (Lepidoptera Noctuidae) (2018), J. Insect Sci., 18, 22 .
[Sakaguchi 2020] Sakaguchi, M. Diverse and common features of trehalases and their contributions to microbial trehalose metabolism (2020), Appl. Microbiol. Biotechnol., 104, 1837-1847.
[Van Ende 2021] Van Ende, M.; Timmermans, B.; Vanreppelen, G.; Siscar-Lewin, S.; Fischer, D.; Wijnants, S.; Romero, C.L.; Yazdani, S.; Rogiers, O.; Demuyser, L.; Van Zeebroeck, G.; Cen, Y.; Kuchler, K.; Brunke, S.; Van Dijck, P. The involvement of the Candida glabrata trehalase enzymes in stress resistance and gut colonization (2021), Virulence, 12, 329-345.